# Heat shock protein HSP 90-alpha (HSP90AA1, UniProt P07900)

Organism: Homo sapiens
Copies in the complex: 2

## Reactions it takes part in
Aryl hydrocarbon receptor + Heat shock protein HSP 90-alpha + 2,3,7,8-tetrachlorodibenzo-p-dioxin => AHR-complex-ligand
AHR-complex-ligand => Heat shock protein HSP 90-alpha + AHR-ligand
AKT1_phosphate-phosphate complex <=> [AKT1_phosphate-phosphate complex:Heat shock protein HSP 90-alpha]

## Regulation
Heat shock protein HSP 90-alpha activates (+) Aryl hydrocarbon receptor nuclear translocator

## Function
Molecular chaperone that promotes the maturation, structural maintenance and proper regulation of specific target proteins involved for instance in cell cycle control and signal transduction. Undergoes a functional cycle that is linked to its ATPase activity which is essential for its chaperone activity. This cycle probably induces conformational changes in the client proteins, thereby causing their activation. Interacts dynamically with various co-chaperones that modulate its substrate recognition, ATPase cycle and chaperone function (PubMed:11274138, PubMed:15577939, PubMed:15937123, PubMed:27353360, PubMed:29127155). Engages with a range of client protein classes via its interaction with various co-chaperone proteins or complexes, that act as adapters, simultaneously able to interact with the specific client and the central chaperone itself (PubMed:29127155). Recruitment of ATP and co-chaperone followed by client protein forms a functional chaperone. After the completion of the chaperoning process, properly folded client protein and co-chaperone leave HSP90 in an ADP-bound partially open conformation and finally, ADP is released from HSP90 which acquires an open conformation for the next cycle (PubMed:27295069, PubMed:26991466). Apart from its chaperone activity, it also plays a role in the regulation of the transcription machinery. HSP90 and its co-chaperones modulate transcription at least at three different levels (PubMed:25973397). In the first place, they alter the steady-state levels of certain transcription factors in response to various physiological cues(PubMed:25973397). Second, they modulate the activity of certain epigenetic modifiers, such as histone deacetylases or DNA methyl transferases, and thereby respond to the change in the environment (PubMed:25973397). Third, they participate in the eviction of histones from the promoter region of certain genes and thereby turn on gene expression (PubMed:25973397). Binds bacterial lipopolysaccharide (LPS) and mediates LPS-induced inflammatory response, including TNF secretion by monocytes (PubMed:11276205). Antagonizes STUB1-mediated inhibition of TGF-beta signaling via inhibition of STUB1-mediated SMAD3 ubiquitination and degradation (PubMed:24613385).